peptide deformylase (EC 3.5.1.88): catalytic mechanism

In prokaryotes, proteins are synthesised with an N-terminal formylmethionine which is removed by peptide deformylase. Eukaryotes do not use this enzyme, so it represents a potential drug target for the treatment of bacterial infections.
Reference protein: Peptide deformylase, def (P0A6K3) of Escherichia coli (strain K12)
Reaction: water (CHEBI:15377) + N-formyl-L-methionyl group (CHEBI:49298) => formate (CHEBI:15740) + L-methioniniumyl group (CHEBI:64731)

Mechanism proposal 1 (rating 3 of 3): Glu133 abstracts a proton from the metal activated water molecule in the first step of this reaction. Computational studies have suggested that the nucleophilic attack of the resulting hydroxide ion occurs in a concerted manner. The nitrogen of the peptide bond then abstracts the proton from Glu133, making it a better leaving group for the final step. In this final step, the oxyanion collapses, eliminating methionine, which dissociates from the active site first. The formic acid is displaced by an incoming water molecule.
Step 1. Glu133 deprotonates iron bound water. The activated water initiates a nucleophilic attack on the peptide substrate.
Step 2. The amide of the peptide bond abstracts a proton from Glu133.
Step 3. The oxyanion collapses, eliminating methionine. L-methionine dissociates from the active site first. Then water displaces formic acid to regenerate the starting state.
Chemical components: bimolecular nucleophilic addition, native state of enzyme regenerated, unimolecular elimination by the conjugate base, coordination to a metal ion, proton transfer
References: Theoretical Study of the Catalytic Mechanism and Metal-Ion Dependence of Peptide Deformylase (PMID:17497768); Structural Basis for the Design of Antibiotics Targeting Peptide Deformylase†,‡ (PMID:10200158); Purification, Characterization, and Inhibition of Peptide Deformylase fromEscherichia coli† (PMID:9374870); Crystal Structure of theEscherichia coliPeptide Deformylase†,‡ (PMID:9374869); Structure-function relationships within the peptide deformylase family. Evidence for a conserved architecture of the active site involving three conserved motifs and a metal ion (PMID:9126850); Iron center, substrate recognition and mechanism of peptide deformylase (PMID:9846875); doi:10.1007/s00214-015-1674-y

Catalytic residues:
- Gln51 (Gln1050 in PDB 1bsz chain C, CATH 3.90.45.10): electrostatic stabiliser, hydrogen bond acceptor, hydrogen bond donor
- Gly46 (Gly1045 in PDB 1bsz chain C, CATH 3.90.45.10), main-N: activator, hydrogen bond acceptor
- Cys91 (Cys1090 in PDB 1bsz chain C, CATH 3.90.45.10): metal ligand
- Glu134 (Glu1133 in PDB 1bsz chain C, CATH 3.90.45.10): hydrogen bond acceptor, hydrogen bond donor, proton acceptor, proton donor
- His133 (His1132 in PDB 1bsz chain C, CATH 3.90.45.10): metal ligand
- His137 (His1136 in PDB 1bsz chain C, CATH 3.90.45.10): metal ligand
- Leu92 (Leu1091 in PDB 1bsz chain C, CATH 3.90.45.10), main-N: electrostatic stabiliser, hydrogen bond donor
